Organism: Saccharomyces cerevisiae S288C
EC: 5.3.1.1
Copies in the complex: 2

## Reactions catalysed
Dihydroxyacetone phosphate <=> D-Glyceraldehyde 3-phosphate

Enzyme or complex: Triosephosphate isomerase (TPI1, UniProt P00942)